# HrcA regulon

Organism: Thermosipho melanesiensis BI429
Source: RegPrecise 3
Regulator type: Transcription factor
Regulation mode: repressor
Size: 8 genes in 4 operons
Method: comparative genomics reconstruction; positions are relative to the first gene's start codon

Regulated operons:
Operon clpA
  Site: TTATCAGTCTATATATGTGACTGATAA at -55 (score 6.3)
  clpA (Tmel_0413): Chaperone protein
Operon groS-groL
  Site: TTAGCAGTCGATGATTAAGAGTGACAA at -54 (score 5.8)
  groS (Tmel_0053): GroES chaperonin
  groL (Tmel_0052): GroEL chaperonin
Operon hrcA-grpE-dnaJ
  Site: TTATCAGACATAGCATAAGAGTGATAA at -51 (score 6.1)
  hrcA (Tmel_0089): Heat shock response regulator, HrcA family
  grpE (Tmel_0088): Heat shock protein
  dnaJ (Tmel_0087): Chaperone Hsp40
Operon dnaK-hsp20
  Sites: ATAACAAACGAATGTTACGATTGCTAT at -157 (score 5.6); TTATCACTCTTGACAATAGAGTGATAA at -57 (score 6.5)
  dnaK (Tmel_1128): Chaperone Hsp70
  hsp20 (Tmel_1127): Chaperone Hsp20

Biological process: Heat shock response
Effector: Heat shock
Regulator family: HrcA
Regulator locus tag: Tmel_0089
Regulog: HrcA - Thermotogales
